Pathway figure: Lipid and atherosclerosis metabolic pathway
Paper: Traceability Research on Dendrobium devonianum Based on SWATHtoMRM. Tao Lin, et al. Foods. 2023 Oct;12(19):3608. PMC10572708, F12
Automatic matches of the figure's words to Homo sapiens gene names (unchecked): NOG, BAD, CD40, STAT3, LBP, CD14, TIRAP, NEB, SELP, SELE, IDE, TANK, IRF3, PEPC, APOB, LYN, 100187907, MCEE, TAB3, LOX, TRA, TNF, NEBL, CASP3, BAX
